Reaction: (S)-methylmalonyl-CoA (MNXM1107904) = (R)-methylmalonyl-CoA (MNXM738783)
Mass and charge balanced.
Compounds:
- (S)-methylmalonyl-CoA (MNXM1107904; chebi:57327), C25H35N7O19P3S, charge -5, SMILES C[C@@H](C(=O)[O-])C(=O)SCCNC(=O)CCNC(=O)[C@H](O)C(C)(C)COP(=O)([O-])OP(=O)([O-])OC[C@H]1O[C@@H](N2C=NC3=C2N=CN=C3N)[C@H](O)[C@@H]1OP(=O)([O-])[O-]
- (R)-methylmalonyl-CoA (MNXM738783; chebi:57326), C25H35N7O19P3S, charge -5, SMILES C[C@H](C(=O)[O-])C(=O)SCCNC(=O)CCNC(=O)[C@H](O)C(C)(C)COP(=O)([O-])OP(=O)([O-])OC[C@H]1O[C@@H](N2C=NC3=C2N=CN=C3N)[C@H](O)[C@@H]1OP(=O)([O-])[O-]

The same reaction in each source database:
- BiGG: (S)-Methylmalonyl-CoA = (R)-Methylmalonyl-CoA
- KEGG: (R)-Methylmalonyl-CoA <=> (S)-Methylmalonyl-CoA
- MetaCyc: (R)-methylmalonyl-CoA <=> (S)-methylmalonyl-CoA
- Rhea: (R)-methylmalonyl-CoA = (S)-methylmalonyl-CoA
- SABIO-RK: (R)-2-Methyl-3-oxopropanoyl-CoA = (S)-2-Methyl-3-oxopropanoyl-CoA
- ModelSEED: L-methylmalonyl-CoA = D-methylmalonyl-CoA
- VMH: (R)-methylmalonyl-CoA(5-) => (S)-methylmalonyl-CoA(5-)

Names: Methylmalonyl-CoA epimerase; Methylmalonyl-CoA epimerase/racemase; methylmalonyl-CoA epimerase; (R)-2-Methyl-3-oxopropanoyl-CoA 2-epimerase; 2-methyl-3-oxopropanoyl-CoA 2-epimerase [incorrect]; DL-methylmalonyl-CoA racemase; R02765; methylmalonyl coenzyme A racemase; methylmalonyl-CoA 2-epimerase; methylmalonyl-CoA racemase
EC numbers: 5.1.99.1 (methylmalonyl-CoA epimerase)
Source identifiers: BiGG MME, BiGG MMEm, KEGG R02765, MetaCyc METHYLMALONYL-COA-EPIM-RXN, Rhea 20553, SABIO-RK 2642, ModelSEED rxn01996, VMH MME, VMH MMEm
MetaNetX MNXR101657
